UDP-N-acetyl-D-galactosamine biosynthesis II

Organisms with evidence: Giardia intestinalis
Source: MetaCyc

Identifier: PWY-5514
Pathway class: UDP-N-acetyl-D-galactosamine Biosynthesis
Expected taxonomic range: Giardiinae
Key reactions: glucosamine-6-phosphate deaminase
References: PMID 10799561, 11249189, 15133086, 12706796, 17403156, 1484552, 16169849, 15951138, 15133084

Summary:
The protozoan parasite Giardia intestinalis (synonyms Giardia lamblia, Giardia duodenalis) is a common cause of enteric disease (giardiasis) in humans and other mammals, worldwide. Its life cycle consists of two stages, a flagellated trophozoite that replicates in the host, and a dormant cyst stage in which the organism is transmitted. Encystment is induced in response to bile in the gastrointestinal tract.

The outer cyst wall is rich in a homopolymer of (β1->3)-N-acetyl-D-galactosamine residues that is biosynthesized from a UDP-N-acetyl-D-galactosamine precursor. This pathway describes the biosynthesis of this precursor, which is derived from endogenous glucose that is converted to fructose-6-phosphate by glycolytic enzymes.

UDP-N-acetyl-D-galactosamine is converted to the homopolymer by cyst wall synthase [PMID 15133086]. The last five enzymes of the pathway are transcriptionally activated when trophozoites are induced to encyst. Their activities greatly increase during encystment. In [PMID 17403156, 16169849, 15951138, 15133084, 12706796, 10799561].

Reactions in order:
1. D-glucopyranose + ATP => D-glucopyranose 6-phosphate + ADP + H+ (EC 2.7.1.1, 2.7.1.2; GLUCOKIN-RXN)
   enzyme: glucokinase [Streptococcus mutans], encoded by glk (Q8DVE8); activated by Co2+ (allosteric), Mn2+ (allosteric); inhibited by β-D-glucose 6-phosphate (competitive), ADP (noncompetitive)
   enzyme: D-glucopyranose 6-kinase [Homo sapiens], encoded by HK3 (P52790), HK1 (P19367); located in membrane
   enzyme: glucokinase [Escherichia coli], encoded by glk (b2388); inhibited by D-glucosamine, phosphoenolpyruvate (competitive); located in cytosol
   enzyme: hexokinase [Arabidopsis thaliana], encoded by HXK2 (At2g19860), HXK1 (At4g29130)
   enzyme: glucokinase [Saccharomyces cerevisiae], encoded by GLK1 (YCL040W)
   enzyme: glucokinase [Thermotoga maritima], encoded by glk (TM_1469); activated by Co2+ (allosteric), Mn2+ (allosteric), Mg2+ (allosteric)
   enzyme: ATP:D-glucose 6-phosphotransferase [Nicotiana tabacum], encoded by Hxk2 (Q6Q8A5); located in chloroplast stroma
   enzyme: D-glucopyranose 6-kinase [Homo sapiens], encoded by HK2 (P52789); located in mitochondrial outer membrane
   enzyme: α-D-glucopyranose 6-kinase [Homo sapiens], encoded by HK2 (P52789); located in mitochondrial outer membrane
   enzyme: glucokinase [Homo sapiens], encoded by GCK (P35557)
   enzyme: α-D-glucopyranose 6-kinase [Homo sapiens], encoded by HK3 (P52790), HK1 (P19367); located in membrane
   enzyme: glucokinase [Giardia intestinalis], encoded by GL50803_8826 (E2RU42); inhibited by ADP (competitive), β-D-glucose 6-phosphate (competitive)
   enzyme: glucokinase [Bacillus subtilis], encoded by glcK (BSU24850); located in cytosol
2. α-D-glucose 6-phosphate <=> β-D-fructofuranose 6-phosphate (EC 5.3.1.9; PGLUCISOM-RXN)
   enzyme: phosphoglucose isomerase [Arabidopsis thaliana], encoded by PGI1 (At4g24620); located in plastid
   enzyme: glucose-6-phosphate isomerase [Escherichia coli], encoded by pgi (b4025); inhibited by phosphoenolpyruvate (competitive), D-gluconate 6-phosphate; located in cytosol
   enzyme: phosphohexose isomerase, gene not recorded; inhibited by Hg2+, Ni2+, Sr2+, Zn2+, Cd2+, D-gluconate 6-phosphate (competitive), D-ribulose 5-phosphate (competitive), D-ribose 5-phosphate (competitive)
   enzyme: glucose-6-phosphate isomerase [Saccharomyces cerevisiae], encoded by PGI1 (YBR196C)
   enzyme: glucose-6-phosphate isomerase, gene not recorded (protein cytosolic glucose-6-phosphate isomerase)
   enzyme: glucose-6-phosphate isomerase [Spinacia oleracea], encoded by GPIS; located in cytoplasm
   enzyme: glucose-6-phosphate isomerase [Bifidobacterium bifidum], encoded by pgi
   enzyme: glucose-6-phosphate isomerase [Sulfolobus tokodaii], encoded by ST0242 (STK_02420)
   enzyme: glucose-6-phosphate isomerase [Lactobacillus fermentum], encoded by fruI (Q83XM3)
   enzyme: glucose-6-phosphate isomerase [Lactococcus lactis], encoded by pgi (LL2168)
   enzyme: glucose-6-phosphate isomerase [Homo sapiens], encoded by GPI (P06744)
   enzyme: glucose-6-phosphate isomerase [Mycoplasma pneumoniae], encoded by pgi (MPN_250); located in cytosol
   enzyme: glucose-6-phosphate isomerase [Giardia intestinalis], encoded by GL50803_9115 (E2RTY6)
   enzyme: glucose-6-phosphate isomerase [Pyrococcus furiosus], encoded by pgiA (PF0196)
   enzyme: glucose-6-phosphate isomerase [Thermotoga maritima], encoded by pgi (TM_1385)
   enzyme: glucose-6-phosphate isomerase [Mycobacterium tuberculosis], encoded by pgi (Rv0946c); located in inner membrane (sensu Actinobacteria), cytosol
3. β-D-fructofuranose 6-phosphate + ammonium <=> D-glucosamine 6-phosphate + H2O (EC 3.5.99.6; GLUCOSAMINE-6-P-DEAMIN-RXN)
   enzyme: glucosamine-6-phosphate deaminase [Escherichia coli], encoded by nagB (b0678); activated by N-acetyl-D-glucosamine 6-phosphate (allosteric), URIDYLYL-PII (allosteric), putative N-acetylmannosamine-6-phosphate epimerase (allosteric), PTSH-MONOMER (allosteric); inhibited by 2-deoxy-2-amino glucitol-6-phosphate (competitive); located in cytosol
   enzyme: glucosamine-6-phosphate deaminase [Streptococcus sanguinis], encoded by nagB (SSA_0746)
   enzyme: glucosamine-6-phosphate deaminase [Thermococcus kodakarensis], encoded by glmD (TK1755)
   enzyme: glucosamine 6-phosphate isomerase [Giardia intestinalis], encoded by GPI1 (O97439); inhibited by 2-deoxy-2-amino glucitol-6-phosphate (competitive), N-ethylmaleimide, iodoacetamide; located in cytosol
4. D-glucosamine 6-phosphate + acetyl-CoA => N-acetyl-D-glucosamine 6-phosphate + H+ + coenzyme A (EC 2.3.1.4; GLUCOSAMINEPNACETYLTRANS-RXN)
   enzyme: glucosamine-6-phosphate acetyltransferase, gene not recorded (protein glucosamine 6-phosphate N-acetyltransferase)
   enzyme: glucosamine 6-phosphate N-acetylase [Giardia intestinalis], encoded by GNA (Q868I8); located in cytosol
   enzyme: glucosamine-6-phosphate N-acetyltransferase [Aedes aegypti], encoded by Gna (Q5Q126)
   enzyme: glucosamine-6-phosphate N-acetyltransferase [Saccharomyces cerevisiae], encoded by GNA1 (YFL017C)
   enzyme: glucosamine-6-phosphate acetyltransferase [Mus musculus], encoded by Gnpnat1 (Q9JK38); located in late endosome membrane, Golgi membrane, lysosomal membrane
   enzyme: glucosamine 6-phosphate N-acetylase [Arabidopsis thaliana], encoded by GNA1; located in endoplasmic reticulum
5. N-acetyl-D-glucosamine 6-phosphate <=> N-acetyl-α-D-glucosamine 1-phosphate (EC 5.4.2.3; PHOSACETYLGLUCOSAMINEMUT-RXN)
   enzyme: phosphoacetylglucosamine mutase [Giardia intestinalis], encoded by AGM (Q868I7); cofactors: Mg2+; activated by N-acetyl-D-glucosamine 1,6-bisphosphate; located in cytosol
   enzyme: phosphoacetylglucosamine mutase [Aedes aegypti], encoded by Pagm (Q58I85)
   enzyme: N-acetylglucosamine-phosphate mutase [Saccharomyces cerevisiae], encoded by PCM1 (YEL058W)
   enzyme: phosphoacetylglucosamine mutase [Homo sapiens], encoded by PGM3 (O95394); activated by α-glucose 1,6-bisphosphate
6. UTP + N-acetyl-α-D-glucosamine 1-phosphate + H+ => UDP-N-acetyl-α-D-glucosamine + diphosphate (EC 2.7.7.23; NAG1P-URIDYLTRANS-RXN)
   enzyme: UDP-N-acetylglucosamine pyrophosphorylase [Saccharomyces cerevisiae], encoded by QRI1 (YDL103C)
   enzyme: UDP-N-acetylglucosamine pyrophosphorylase [Giardia intestinalis], encoded by UAP (Q8MUP8); cofactors: Mg2+; located in cytosol
   enzyme: UDP-N-acetylglucosamine pyrophosphorylase [Aedes aegypti], encoded by Uap (Q6GW02)
   enzyme: UDP-N-acetylglucosamine diphosphorylase [Sulfolobus tokodaii], encoded by ST0452 (STK_04520); cofactors: Mg2+
   enzyme: N-acetylglucosamine-1-phosphate uridyltransferase [Escherichia coli], encoded by glmU (b3730); cofactors: Mg2+; located in cytosol
   enzyme: UDP-N-acetylglucosamine pyrophosphorylase, gene not recorded (protein UDP-N-acetylglucosamine pyrophosphorylase subunit); activated by Zn2+, Ni2+, Co2+, Mg2+, Mn2+, Cu2+, Fe2+
   enzyme: N-acetylglucosamine-1-phosphate uridylyltransferase [Arabidopsis thaliana], encoded by AT2G35020.1 (At2g35020)
7. UDP-N-acetyl-α-D-glucosamine <=> UDP-N-acetyl-α-D-galactosamine (EC 5.1.3.7; UDP-N-ACETYLGLUCOSAMINE-4-EPIMERASE-RXN)
   enzyme: UDP-N-acetyl-glucosamine 4-epimerase [Bacillus subtilis], encoded by galE (BSU38860)
   enzyme: UDP-N-acetylgalactosamine 4-epimerase [Mycobacterium tuberculosis], encoded by galE1 (Rv3634c); located in cytosol, inner membrane (sensu Actinobacteria)
   enzyme: UDP-N-acetylglucosamine C4-epimerase [Pseudomonas aeruginosa], encoded by wbpP (Q9RHD6); cofactors: NAD+
   enzyme: UDP-N-acetylglucosamine 4-epimerase [Streptomyces chartreusis], encoded by tunF (E5KJ99); cofactors: NAD+
   enzyme: UDP-N-acetylglucosamine 4-epimerase [Homo sapiens], encoded by GALE (Q14376); cofactors: NAD+
   enzyme: UDP-N-acetylglucosamine 4'-epimerase [Giardia intestinalis], encoded by UAE (Q868I5); located in cytosol
   enzyme: UDP-N-acetylglucosamine C4-epimerase [Plesiomonas shigelloides], encoded by wbgU (Q7BJX9); cofactors: NAD+

Genes (43): glk, HK3, HK1, HXK2, GLK1, Hxk2, HK2, GCK, GL50803_8826, HXK1, glcK, PGI1, pgi, GPIS, ST0242, fruI, GPI, GL50803_9115, pgiA, nagB, glmD, GPI1, GNA, Gna, GNA1, Gnpnat1, AGM, Pagm, PCM1, PGM3, QRI1, UAP, Uap, ST0452, glmU, AT2G35020.1, galE, galE1, wbpP, tunF, GALE, UAE, wbgU
